EC 6.2.1.15: arachidonate-CoA ligase (BRENDA)
Reaction: ATP + arachidonate + CoA = AMP + diphosphate + Arachidonoyl-CoA
Class: arachidonate-CoA ligase

Protein in Homo sapiens: studied in [Bakken 1989, Hornberger 1990, Neufeld 1984a, Wilson 1982, Laposata 1990, Maloberti 2010]; palmitoyl-CoA (or unspecific) synthetase activity, EC 6.2.1.3, and arachidonoyl-CoA synthetase activity, are catalyzed by the same enzyme [Bakken 1991]; arachidonoyl-CoA synthetase is a protein distinct from non-specific long chain acyl-CoA synthetase [Laposata 1985]; ACSL4 (O60488) (ACSL4 variant 1) [Golej 2011]
Natural substrates and products in Homo sapiens: ATP + arachidonate + CoA -> ? (enzyme may control the level of free arachidonate in platelets, limiting prostaglandin synthesis by the unstimulated cell and capturing free arachidonate from extracellular sources) [Wilson 1982]; ATP + arachidonate + CoA -> AMP + diphosphate + arachidonoyl-CoA (arachidonic acid is a preferred substrate for ACSL4 variant 1 in intact human smooth muscle cells) [Golej 2011]; ATP + arachidonate + CoA -> AMP + diphosphate + arachidonoyl-CoA [Maloberti 2010]
Substrates and products in Homo sapiens: ATP + arachidonate + CoA -> AMP + diphosphate + arachidonoyl-CoA [Bakken 1989, Bakken 1991, Hornberger 1990, Laposata 1985, Neufeld 1984a, Wilson 1982, Laposata 1990]; ATP + 8,11,14-eicosatrienoate + CoA -> AMP + diphosphate + 8,11,14-eicosatrienoyl-CoA [Wilson 1982]; ATP + arachidonate + CoA -> AMP + diphosphate + arachidonoyl-CoA (preferred substrate) [Golej 2011]
Cofactors in Homo sapiens: ATP [Golej 2011, Maloberti 2010]
Metals and ions in Homo sapiens: Mg2+ (required) [Wilson 1982, Golej 2011]; Mg2+ (Km: 2.5 mM) [Wilson 1982]
Inhibitors (-) in Homo sapiens: H2O2 [Hornberger 1990]; arachidonate (unlabeled arachidonate inhibits arachidonate activation) [Laposata 1985, Wilson 1982]; fatty acids (overview) [Neufeld 1984a]; 8,11,14-Eicosatrienoate [Wilson 1982]; eicosapentaenoate (slight) [Wilson 1982]; oleate (not) [Wilson 1982]
KM in Homo sapiens: 0.03 mM for arachidonate [Wilson 1982]; 0.13 mM for CoA [Wilson 1982]; 0.5 mM for ATP [Wilson 1982]
Function in Homo sapiens: metabolism (The alternative pathway, in which the rate-limiting enzyme is ACSL4, provides arachidonoyl-CoA to a mitochondrial acyl-CoA thioesterase that releases AA in mitochondria and directs this fatty acid to the lipooxygenase for its subsequent conversion to lipooxygenase metabolites) [Maloberti 2010]; physiological function (the acyl-CoA synthetase, ACSL4, belongs to a five member family of enzymes that esterify mainly arachidonic acid into acyl-CoA. Role of ACSL4 and acyl-CoA thioesterase, ACOT2, in the production of lipooxygenase metabolites in breast cancer cells, regulation, overview. ACSL4 is the rate-limiting enzyme for intramitochondrial arachidonic acid generation and export, for the conversion to lipooxygenase metabolites) [Maloberti 2010]
Localisation in Homo sapiens: microsome [Hornberger 1990]; membrane [Neufeld 1984a, Wilson 1982]; mitochondrion [Golej 2011, Maloberti 2010]
Source tissue in Homo sapiens: blood platelet [Bakken 1989, Bakken 1991, Hornberger 1990, Laposata 1985, Neufeld 1984a, Wilson 1982, Laposata 1990]; brain [Laposata 1985, Laposata 1990]; endothelium [Laposata 1985]; fibroblast [Laposata 1985]; granulocyte [Laposata 1985]; liver [Laposata 1985]; lymphocyte [Laposata 1985]; enzyme is widely distributed and is present in significantly lower concentrations than non-specific acyl-CoA synthetase onyl in adipose tissue and liver [Laposata 1985]; smooth muscle [Laposata 1985]; smooth muscle cell (aortic) [Golej 2011]; breast cancer cell (a breast cancer cell model, comprising different cell lines, expresses ACSL4 in all cell lines, high expression level) [Maloberti 2010]; MCF-7 cell [Maloberti 2010]; MDA-MB-231 cell [Maloberti 2010]; ACSL4 is abundant in steroidogenic tissues [Maloberti 2010]
Variants in Homo sapiens: downregulation of ACSL4 by stable expression of ACSL4 siRNAs in immortalized human primary aortic smooth muscle cells [Golej 2011]; a model of ACSL4 knock-down shows a very clear reduction in mRNA and protein levels that paralleles the reduction in cell growth [Maloberti 2010]
pH optimum in Homo sapiens: 8 [Wilson 1982]; 7.4 (assay at) [Golej 2011]
Temperature optimum in Homo sapiens: 37 °C (assay at) [Golej 2011]
Thermal stability in Homo sapiens: heat inactivation does not distinguish between arachidonoyl-CoA synthetase and a palmitoyl-CoA synthetase [Bakken 1989]
Storage in Homo sapiens: -70°C, stable for up to 6 weeks [Neufeld 1984a]
Cloning in Homo sapiens: functional overexpression of ACSL4 variant 1 in smooth muscle cells using a retroviral vector, semiquantitative and quantitative real-time PCR expression analysis [Golej 2011]; overexpression of ACSL4 in the MCF-7 Tet-off/ACSL4 cell line affects cell proliferation [Maloberti 2010]
Purification in Homo sapiens: partial [Bakken 1991]
Names used in Homo sapiens: ACSL4 [Golej 2011, Maloberti 2010]; Acyl-CoA synthetase [Maloberti 2010]; FACL4 [Maloberti 2010]

Protein in Rattus norvegicus: studied in [Morand 1987, Reddy 1983]; Wistar strain [D'Antuono 1998]
Substrates and products in Rattus norvegicus: ATP + arachidonate + CoA -> AMP + diphosphate + arachidonoyl-CoA [Morand 1987, Reddy 1983, D'Antuono 1998]; ATP + docosahexaenoate + CoA -> ATP + diphosphate + docosahexaenoyl-CoA [Reddy 1983]
Metals and ions in Rattus norvegicus: Mg2+ (MgCl2 enhances activity) [Morand 1987, Reddy 1983]; Mg2+ (Km: 0.182 mM) [Reddy 1983]
Inhibitors (-) in Rattus norvegicus: arachidonate [Morand 1987]; docosahexaenoate [Morand 1987]; EDTA [Morand 1987]; arachidonate (unlabeled arachidonate inhibits arachidonate activation) [Reddy 1983]; docosahexaenoate (unlabeled) [Reddy 1983]; oleate [Reddy 1983]; palmitate [Reddy 1983]
KM in Rattus norvegicus: 0.0058 mM for arachidonate [Morand 1987]; 0.008 mM for CoA [Reddy 1983]; 0.036 mM for arachidonate [Reddy 1983]; 0.154 mM for ATP [Reddy 1983]; 0.0104 mM for CoA (pH 8, 37°C, 70-day-old rats) [D'Antuono 1998]; 0.0164 mM for CoA (pH 8, 37°C, 10-day-old rats) [D'Antuono 1998]; 0.0278 mM for arachidonate (pH 8, 37°C, 10-day-old rats) [D'Antuono 1998]; 0.0793 mM for arachidonate (pH 8, 37°C, 70-day-old rats) [D'Antuono 1998]; 0.345 mM for ATP (pH 8, 37°C, 70-day-old rats) [D'Antuono 1998]; 2.39 mM for ATP (pH 8, 37°C, 10-day-old rats) [D'Antuono 1998]
Localisation in Rattus norvegicus: microsome [Reddy 1983]
Source tissue in Rattus norvegicus: brain (microvessels) [Morand 1987, Reddy 1983]; kidney [D'Antuono 1998]
pH optimum in Rattus norvegicus: 8.5 [Reddy 1983]
pH range in Rattus norvegicus: 7-9.5 (7: about 50% of maximal activity, 9.5: about 70% of maximal activity) [Reddy 1983]
Temperature optimum in Rattus norvegicus: 40 °C [Reddy 1983]
Thermal stability in Rattus norvegicus: 40 °C (7 min, 25% loss of activity) [Morand 1987]; 45 °C (half-life: 0.9 min) [Reddy 1983]

Protein in Mus musculus: studied in [Hartman 1989, Taylor 1985]; wild-type and mutant lacking arachidonate-specific acyl-CoA synthetase [Neufeld 1984b]; normal and mutant cell line defective in arachidonate-CoA ligase [Laposata 1990]
Natural substrates and products in Mus musculus: ATP + arachidonate + CoA -> ? (possible role in lymphocyte activation and as a homeostatic mechanism during essential fatty acid deficiency) [Taylor 1985]; ATP + arachidonate + CoA -> ? (enzyme is required for arachidonate homeostasis in HSDM1C1 cells) [Neufeld 1984b]
Substrates and products in Mus musculus: ATP + arachidonate + CoA -> AMP + diphosphate + arachidonoyl-CoA [Hartman 1989, Taylor 1985, Neufeld 1984b, Laposata 1990]; ATP + 5,8,11-eicosatrienoate + CoA -> AMP + diphosphate + 5,8,11-eicosatrienoyl-CoA [Taylor 1985]
Metals and ions in Mus musculus: Mg2+ (required) [Taylor 1985]; Mg2+ (Km: 1.009 mM) [Taylor 1985]
Inhibitors (-) in Mus musculus: Triacsin C [Hartman 1989]; 5,8,11-eicosatrienoate [Taylor 1985]; 7,10,13,16-Docosatetraenoate [Taylor 1985]; 8,11,14-Eicosatrienoate [Taylor 1985]; arachidonate (inhibition of 5,8,11-eicosatrienoate activation and 8,11,13-eicosatrienoate activation; unlabeled arachidonate inhibits arachidonate activation) [Taylor 1985]
KM in Mus musculus: 0.005 mM for CoA [Taylor 1985]; 0.015 mM for arachidonate [Taylor 1985]; 0.029 mM for ATP [Taylor 1985]; 0.041 mM for 5,8,11-eicosatrienoate [Taylor 1985]
Source tissue in Mus musculus: HSDM1C1 cell [Hartman 1989, Neufeld 1984b, Laposata 1990]; EL4 cell [Taylor 1985]; T-lymphocyte [Taylor 1985]

Protein in Oryctolagus cuniculus: studied in [Gerritsen 1990]
Substrates and products in Oryctolagus cuniculus: ATP + 5,8,11,14,17-eicosapentaenoic acid + CoA -> ATP + diphosphate + 5,8,11,14,17-eicosapentaenoyl-CoA [Gerritsen 1990]; ATP + 8,11,14-eicosatrienoate + CoA -> AMP + diphosphate + 8,11,14-eicosatrienoyl-CoA [Gerritsen 1990]; ATP + arachidonate + CoA -> AMP + diphosphate + arachidonoyl-CoA [Gerritsen 1990]
Metals and ions in Oryctolagus cuniculus: Mg2+ (required) [Gerritsen 1990]; Mg2+ (Km: 1 mM) [Gerritsen 1990]
KM in Oryctolagus cuniculus: 0.06 mM for arachidonate [Gerritsen 1990]; 0.15 mM for CoA [Gerritsen 1990]; 0.8 mM for ATP [Gerritsen 1990]
Localisation in Oryctolagus cuniculus: microsome [Gerritsen 1990]
Source tissue in Oryctolagus cuniculus: blood vessel endothelium (coronary microvessel, cell culture) [Gerritsen 1990]
Thermal stability in Oryctolagus cuniculus: 45 °C (half-life: 0.8 min) [Gerritsen 1990]

Protein in Bos taurus: studied in [Laposata 1985, Laposata 1990]
Substrates and products in Bos taurus: ATP + arachidonate + CoA -> AMP + diphosphate + arachidonoyl-CoA [Laposata 1985, Laposata 1990]
Source tissue in Bos taurus: brain [Laposata 1985, Laposata 1990]; enzyme is widely distributed and is present in significantly lower concentrations than non-specific acyl-CoA synthetase onyl in adipose tissue and liver [Laposata 1985]

Protein in Rattus norvegicus Wistar: Wistar strain [D'Antuono 1998]
Substrates and products in Rattus norvegicus Wistar: ATP + arachidonate + CoA -> AMP + diphosphate + arachidonoyl-CoA [D'Antuono 1998]

References:
[Hartman 1989] Hartman, E.J.; Omura, S.; Laposata, M. Triacsin C: a differential inhibitor of arachidonoyl-CoA synthetase and nonspecific long chain acyl-CoA synthetase (1989), Prostaglandins, 37, 655-671.
[Morand 1987] Morand, O.; Carre, J.B.; Homayoun, P.; Niel, E.; Baumann, N.; Bourre, J.M. Arachidonoyl-coenzyme A synthetase and nonspecific acyl-coenzyme A synthetase activities in purified rat brain microvessels (1987), J. Neurochem., 48, 1150-1156.
[Gerritsen 1990] Gerritsen, M.E.; Perry, C.A. Regulation of eicosanoid synthesis in microvessel endothelium: glucocorticoids do not affect arachidonyl CoA synthetase activity (1990), Biochim. Biophys. Acta, 1045, 174-179.
[Bakken 1989] Bakken, A.M.; Farstad, M. Identical subcellular distribution of palmitoyl-CoA and arachidonoyl-CoA synthetase activities in human blood platelets (1989), Biochem. J., 261, 71-76.
[Bakken 1991] Bakken, A.M.; Farstad, M.; Holmsen, H. Identity between palmitoyl-CoA synthetase and arachidonoyl-CoA synthetase in human platelets? (1991), Biochem. J., 274, 145-152.
[Hornberger 1990] Hornberger, W.; Patscheke, H. Primary stimuli of icosanoid release inhibit arachidonoyl-CoA synthetase and lysophospholipid acyltransferase. Mechanism of action of hydrogen peroxide and methyl mercury in platelets (1990), Eur. J. Biochem., 187, 175-181.
[Laposata 1985] Laposata, M.; Reich, E.L.; Majerus, P.W. Arachidonoyl-CoA synthetase. Separation from nonspecific acyl-CoA synthetase and distribution in various cells and tissues (1985), J. Biol. Chem., 260, 11016-11020.
[Taylor 1985] Taylor, A.S.; Sprecher, H.; Russel, J.H. Characterization of an arachidonic acid-selective acyl-CoA synthetase from murine T lymphocytes (1985), Biochim. Biophys. Acta, 833, 229-238.
[Neufeld 1984a] Neufeld, E.J.; Sprecher, H.; Evans, R.W.; Majerus, P.W. Fatty acid structural requirements for activity of arachidonoyl-CoA synthetase (1984), J. Lipid Res., 25, 288-293.
[Neufeld 1984b] Neufeld, E.J.; Bross, T.E.; Majerus, P.W. A mutant HSDM1C1 fibrosarcoma line selected for defective eicosanoid precursor uptake lacks arachidonate-specific acyl-CoA synthetase (1984), J. Biol. Chem., 259, 1986-1992.
[Reddy 1983] Reddy, T.S.; Bazan, N.G. Kinetic properties of arachidonoyl-coenzyme A synthetase in rat brain microsomes (1983), Arch. Biochem. Biophys., 226, 125-133.
[Wilson 1982] Wilson, D.B; Prescott, S.M.; Majerus, P.W. Discovery of an arachidonoyl coenzyme A synthetase in human platelets (1982), J. Biol. Chem., 257, 3510-3515.
[Laposata 1990] Laposata, M. Solubilization of arachidonate-CoA ligase from cell membranes, chromatographic separation from nonspecific long-chain fatty acid CoA ligase, and isolation of mutant cell line defective in arachidonate-CoA ligase (1990), Methods Enzymol., 187, 237-242.
[D'Antuono 1998] D'Antuono, C.L.; Kahane, V.L.; Sterin-Speziale, N. Changes in the kinetic properties of renal arachidonoyl-CoA synthetase during development in the rat (1998), Biol. Neonate, 73, 99-105.
[Golej 2011] Golej, D.L.; Askari, B.; Kramer, F.; Barnhart, S.; Vivekanandan-Giri, A.; Pennathur, S.; Bornfeldt, K.E. Long-chain acyl-CoA synthetase 4 modulates prostaglandin E2 release from human arterial smooth muscle cells (2011), J. Lipid Res., 52, 782-793.
[Maloberti 2010] Maloberti, P.M.; Duarte, A.B.; Orlando, U.D.; Pasqualini, M.E.; Solano, A.R.; Lopez-Otin, C.; Podesta, E.J. Functional interaction between acyl-CoA synthetase 4, lipooxygenases and cyclooxygenase-2 in the aggressive phenotype of breast cancer cells (2010), PLoS ONE, 5, e15540.